MTPN (myotrophin)
Signalling relations curated in SPIKE. Organism: Homo sapiens.

- Interacts with: VHL (Y2H) [PMID 17145710]; IKBKE (Y2H) [PMID 17145710]; PRKAB1 (Y2H) [PMID 17145710]; MAPK1 (Y2H) [PMID 20936779]; HLA-B (Y2H) [PMID 17145710]; TRAF6 (Y2H) [PMID 17145710]; FTSJ1 (Y2H) [PMID 17145710]; EPB41 (Y2H) [PMID 17145710]; DSTYK (Y2H) [PMID 17145710, 17353931]; TNFRSF10D (Y2H) [PMID 17145710]